N(7)-methylguanine-tRNA biosynthesis in Arabidopsis thaliana (Mouse-ear cress)

Class: tRNA modification

Member: tRNA (guanine-N(7)-)-methyltransferase, gene At5g24840, UniProt Q8GXB7, EC 2.1.1.33
  guanosine(46) in tRNA + S-adenosyl-L-methionine = N(7)-methylguanosine(46) in tRNA + S-adenosyl-L-homocysteine [RHEA:42708]
  Location: Nucleus
  Evidence for the pathway: by sequence model
